Organism: Enterobacteriales
Source: RegPrecise 3
Regulator type: Transcription factor
Regulation mode: repressor
Genomes: Erwinia carotovora subsp. atroseptica SCRI1043 (4 genes); Klebsiella pneumoniae subsp. pneumoniae MGH 78578 (4 genes); Citrobacter koseri ATCC BAA-895 (4 genes); Serratia proteamaculans 568 (4 genes); Escherichia coli str. K-12 substr. MG1655 (4 genes); Proteus mirabilis HI4320 (4 genes); Erwinia amylovora ATCC 49946 (4 genes)
Most common sites: TTGATTGGACGTTCAATATA, TATATTGAACGTCCAATCAA, TTGATTGAACGTTCAATAAA, TTTATTGAACGTTCAATCAA, TTAATTGAACATTCAATCAA, TTGATTGAATGTTCAATTAA

Regulated gene orthologs, most conserved first:
- betT (choline transporter of high affinity): 7 of 7 genomes (ECA1743, KPN_00587, CKO_02581, Spro_1512, b0314, PMI1462, EAM_P133)
- betI (transcriptional regulator of glycine betaine synthesis): 7 of 7 genomes (ECA1744, KPN_00586, CKO_02582, Spro_1513, b0313, PMI1461, EAM_1685)
- betB (betaine aldehyde dehydrogenase, NAD-dependent): 7 of 7 genomes (ECA1745, KPN_00585, CKO_02583, Spro_1514, b0312, PMI1460, EAM_1686)
- betA (choline dehydrogenase): 7 of 7 genomes (ECA1746, KPN_00584, CKO_02584, Spro_1515, b0311, PMI1459, EAM_1687)

Regulog: BetI - Enterobacteriales
Biological process: Glycine betaine synthesis
Effector: Choline
Regulator family: TetR
